WDR35: pathway-derived functional interactions
Reactome functional interaction network. Organism: Homo sapiens.

WDR35 is functionally linked, without direction, to [same complex, shared input] CLUAP1, DYNC2H1, DYNC2I1, DYNC2I2, DYNC2LI1, DYNLL1, DYNLL2, DYNLRB1, DYNLRB2, GPR161, IFT122, IFT140, IFT172, IFT20, IFT22, IFT25, IFT27, IFT43, IFT46, IFT52, IFT56, IFT57, IFT70B, IFT74, IFT80, IFT81, IFT88, KIF3A, KIF3B, KIF3C, KIFAP3, TRAF3IP1, TTC21B, TULP3, WDR19.
WDR35 is functionally linked, without direction, to [same reaction] GNAS.